An enzyme

Reaction
- (1) UDP-alpha-D-kanosamine + 2'-deamino-2'-hydroxyneamine = UDP + kanamycin A
- (2) UDP-alpha-D-kanosamine + neamine = UDP + kanamycin B
- (3) UDP-alpha-D-kanosamine + paromamine = UDP + kanamycin C
- (4) UDP-alpha-D-kanosamine + 2'-deamino-2'-hydroxyparomamine = UDP + kanamycin X

Reactions in KEGG
- UDP-glucose + 2'-Deamino-2'-hydroxyneamine <=> UDP + Kanamycin D (R11271)
- UDP-glucose + Neamine <=> UDP + 3''-Deamino-3''-hydroxykanamycin B (R11272)
- UDP-kanosamine + 2'-Deamino-2'-hydroxyneamine <=> UDP + Kanamycin A (R10424)
- UDP-kanosamine + Neamine <=> UDP + Kanamycin B (R10425)
- UDP-kanosamine + Paromamine <=> UDP + Kanamycin C (R10426)
- UDP-kanosamine + 2'-Deamino-2'-hydroxyparomamine <=> UDP + Kanamycin X (R10427)

Substrates
- UDP-alpha-D-kanosamine; 2'-deamino-2'-hydroxyneamine; neamine; paromamine; 2'-deamino-2'-hydroxyparomamine

Products
- UDP; kanamycin A; kanamycin B; kanamycin C; kanamycin X

Pathways
- Neomycin, kanamycin and gentamicin biosynthesis (map00524)
- Biosynthesis of secondary metabolites (map01110)

The enzyme described above: 2'-deamino-2'-hydroxyneamine 1-alpha-D-kanosaminyltransferase
EC 2.4.1.301
Class: Transferases > Glycosyltransferases > Hexosyltransferases
Systematic name: UDP-alpha-D-kanosamine:2'-deamino-2'-hydroxyneamine 1-alpha-D-kanosaminyltransferase
Also called: kanE (gene name); kanM2 (gene name)

Comment
- Involved in the biosynthetic pathway of kanamycins. The enzyme characterized from the bacterium Streptomyces kanamyceticus can also accept UDP-alpha-D-glucose with lower efficiency [2].

Orthologs
- 2'-deamino-2'-hydroxyneamine 1-alpha-D-kanosaminyltransferase (kanE, kanM2, K20573)

History
- EC 2.4.1.301 created 2013

References
- Kudo F et al. Enzymatic activity of a glycosyltransferase KanM2 encoded in the kanamycin biosynthetic gene cluster. J Antibiot (Tokyo) 62:707-10 (2009) PMID:19911031
- Park JW et al. Discovery of parallel pathways of kanamycin biosynthesis allows antibiotic manipulation. Nat Chem Biol 7:843-52 (2011) PMID:21983602
